Complex: Non-canonical polycomb repressive complex 1.6, RING1-RYBP variant
Organism: Homo sapiens
Complex Portal accession: CPX-2305
Also called: ncPRC1.6 complex; Non-canonical PRC1 complex

E3 ubiquitin-protein ligase that acts as a transcriptional repressor by mediating the monoubiquitination of Lys-119 of histone H2A, compacting chromatin, stalling RNA polymerase II and transcriptionally silencing genes critical for development.

Properties: The RING1 and PCGF component associate through extensive contacts between partially hydrophilic surfaces of their RING fingers, forming a heterodimeric RING ubiquitin ligase.

Gene Ontology: chromatin (GO:0000785); heterochromatin formation (GO:0031507); PRC1 complex (GO:0035102); negative regulation of DNA-templated transcription (GO:0045892); histone ubiquitin ligase activity (H2A-K119 specific) (GO:0140862)

Components:
1. the complex MGA-MAX transcriptional repressor complex (CPX-2551)
2. the complex E2F6-DP1 transcriptional repressor complex (CPX-2552)
3. RING1 (E3 ubiquitin-protein ligase RING1, UniProt Q06587)
4. RYBP (RING1 and YY1-binding protein, UniProt Q8N488)
5. L3MBTL2 (Lethal(3)malignant brain tumor-like protein 2, UniProt Q969R5)
6. PCGF6 (Polycomb group RING finger protein 6, UniProt Q9BYE7)

All protein subunits: E2F6, L3MBTL2, MAX, MGA, PCGF6, RING1, RYBP, TFDP1
EC: 2.3.2.27
Evidence: biological system reconstruction evidence based on inference from background scientific knowledge used in manual assertion (ECO:0005547)
References: PMID 33202645, PMID 22325352, PMID 29381691